Glyphosate
Ovis aries, Comparative Toxicogenomics Database, MeSH D000097797

Glyphosate results in decreased expression of mRNA:
- ESR1, IGF1R, PGR (PMID 36427587)

Glyphosate results in decreased expression of protein:
- AKT1 (PMID 36427587)

Glyphosate results in increased expression of protein:
- ESR1 (PMID 36427587)

Glyphosate results in increased expression of mRNA:
- IGFBP5 (PMID 36427587)

Glyphosate affects the localization of protein:
- PGR (PMID 36427587)

Effects on cell and tissue processes:
- Glyphosate results in decreased cell population proliferation, in Epithelial Cells (PMID 36427587)
- Glyphosate results in increased fat cell differentiation, in Mammary Glands, Animal, Adipocytes (PMID 36427587)
- Glyphosate affects mammary gland duct morphogenesis, in Mammary Glands, Animal (PMID 36427587)
